A glycan

Properties:
Mass: 3171.9
Composition: (D/LGlcNAc)1 (Gal)3 (GlcNAc)4 (Man)3 (Neu5Ac)4

The glycan described above: (D/LGlcNAc)1 (Gal)3 (GlcNAc)4 (Man)3 (Neu5Ac)4
KEGG glycan G04279

Cross-references:
CCSD
GlyTouCan: G76430NK
JCGGDB: JCGG-STR010835
